geranylpyrophosphate synthase (GPPS, UniProt Q5HZ00)

Organism: Arabidopsis thaliana
Cofactors: Magnesium
EC: 2.5.1.1

Reactions catalysed
Dimethylallylpyrophosphate + Isopentenyl pyrophosphate <=> Geranyl-PP + Pyrophosphate

Function
Geranylpyrophosphate synthase is an enzyme in the chloroplast that catalyzes a reaction in both epoxysqualene and farnesene biosynthesis pathways whereby dimethylallyl diphosphate is converted into geranyl diphosphate. It requires magnesium ion as a cofactor.